# LIM domain kinase 1
Class: enzyme
Family: LIMK subfamily
Genes: human LIMK1; mouse Limk1; rat Limk1

Ligands:
LIMKi3 (inhibitor, inhibition; pIC50 8.1; human; PMID 29574791, 19001433, 20876278, 22496574)
RKI-1447 (inhibitor, inhibition; pIC50 8.8; human; PMID 23275831)
SR7826 (inhibitor, inhibition; pIC50 7.4; human; PMID 25621531, 29574791)
ZAK inhibitor 6p (inhibitor, inhibition; pKd 7.6; human; PMID 31244114)
compound 14 [PMID: 19831390] (inhibitor, inhibition, family selective; pIC50 9.3; human; PMID 19831390)
compound 30 [PMID: 22902653] (inhibitor, inhibition; pIC50 7.6; human; PMID 22902653)
compound 31 [PMID: 22902653] (inhibitor, inhibition; pIC50 7.2; human; PMID 22902653)
compound 35 [PMID: 22902653] (inhibitor, inhibition; pIC50 7.5; human; PMID 22902653)
voruciclib (inhibitor, inhibition, non-selective; pIC50 7.7; human; PMID 26606677)